MNXR162967: Transport of ThrArgtyr, Extracellular

Reaction: PMF [side 1] + Threonyl-Arginyl-Tyrosine [side 1] = PMF [side 2] + Threonyl-Arginyl-Tyrosine [side 2]
Mass and charge balanced. Transport between compartments.
Compounds:
- PMF (MNXM01; mnx:PMF), H, charge 1, SMILES [H+]
- Threonyl-Arginyl-Tyrosine (MNXM744907; biggM:thrargtyr), C19H31N6O6, charge 1, SMILES C[C@@H](O)[C@@H](N)C(=O)N[C@@H](CCCNC(N)=[NH2+])C(=O)N[C@H](CC1=CC=C(O)C=C1)C(=O)O

The same reaction in each source database:
- BiGG THRARGTYRt (Transport of ThrArgtyr, Extracellular): H+ [cytosol] + Threonyl-Arginyl-Tyrosine [cytosol] = H+ [extracellular] + Threonyl-Arginyl-Tyrosine [extracellular]
